MNXR118072: reaction in the MetaNetX namespace

Reaction: a [deoxyhypusine synthase]-L-lysine + dehydrospermidine = propane-1,3-diamine + a [deoxyhypusine synthase]-N-(4-aminobutylidene)-lysine
Mass and charge balanced.
Compounds:
- a [deoxyhypusine synthase]-L-lysine (MNXM147930; metacycM:Deoxyhypusine-Synthase-Lysine), C6H12N2O*2, charge 0, SMILES [*][N-][C@@H](CCCC[NH3+])C([*])=O
- dehydrospermidine (MNXM4697; chebi:58732), C7H20N3, charge 3, SMILES [NH3+]CCC/C=[NH+]/CCC[NH3+]
- propane-1,3-diamine (MNXM350; chebi:57484), C3H12N2, charge 2, SMILES [NH3+]CCC[NH3+]
- a [deoxyhypusine synthase]-N-(4-aminobutylidene)-lysine (MNXM97430; metacycM:N-4-aminobutylidene-enzyme-lysine), C10H20N3O*2, charge 1, SMILES [*]N[C@@H](CCCC/N=C\CCC[NH3+])C([*])=O

The same reaction in each source database:
- MetaCyc RXN-13415: (E)-(4-aminobutylidene)(3-aminopropyl)amine + a [deoxyhypusine synthase]-L-lysine => a [deoxyhypusine synthase]-N-(4-aminobutylidene)-lysine + propane-1,3-diamine
